Pathway figure: NFKB members and NFKB signaling
Paper: Molecular Signature in HCV-Positive Lymphomas. Valli De Re, et al. Clin Dev Immunol. 2012;2012:623465. PMC3431075, Figure 1
Text mining of the figure suggests these Homo sapiens genes: BCR, CD40, RELA, RELB

Caption: NF-κB members and NF-κB signaling. The NF-κB family is composed of five related transcription factors: p50, p52, RelA (p65), c-Rel, and Rel-B. These transcription factors are related through homology domains in which they form homodimers and heterodimers that bind NF-κB DNA sites, thus modulating gene expression. P50 and p52 are derived from p105 and p100 precursors, respectively. NF-κB is silenced by interactions with inhibitory IkB family members in the cytoplasm. There are two NF-κB signaling pathways known as the canonical pathway (or classical) and the noncanonical (or alternative) pathway. In both pathways, IkB kinase is activated and induces proteasomal degradation of the IkB inhibitor, thus allowing the translocation of the transcription factor subunits into the nucleus and induce transcription of target genes. BCR crosslinking provides the canonical NF-κB signal and p100 production, while BLys receptor induce accumulation of p52, a protein deriving from p100 that activates NF-κB 2 via the noncanonical pathway.
